Metabolic pathway of Gamma-PGA synthesis in B
Efficient Ammonium Nitrogen Metabolization and γ-PGA Production by Bacillus velezensis GY1 Isolated from Swine Manure Digestate. Hong-Ping Chen, et al. Microorganisms. 2026 Apr;14(4). PMC13118326, F6

Metabolic pathway of γ-PGA synthesis in B. velezensis GY1 under excess nitrogen conditions, with a schematic representation of the genes involved in glycolysis, the tricarboxylic acid cycle, the pentose phosphate pathway, amino acid biosynthesis, and thiamine metabolism activated following ammonium intake

Automatic matches of the figure's words to Homo sapiens gene names (unchecked): AIR
